Regulated entity: DSTN
Type: protein
Organism: Homo sapiens
Identifier: P60981
Protein name: Destrin

Curated causal relations that act on it:
- TESK2 (Dual specificity testis-specific protein kinase 2) down-regulates the activity of DSTN by phosphorylation at Ser3 (sGVQVADE).
  Evidence (PMID 11418599; Homo sapiens, testis): The present study provides evidence that TESK2 can phosphorylate cofilin and ADF specifically at Ser-3. Since actin-depolymerizing and -severing activities of cofilin/ADF are abrogated by phosphorylation at Ser-3, TESK2 seems to play an important role in actin filament dynamics by inhibiting cofilin/ADF activity.